Organism: Arabidopsis thaliana
Source: PlantGSEA

Genes (43):
AT5G16740, AT1G25530, AAP1, AT1G48640, AT3G09330, AT1G67640, AAP8, AAP3, LHT2, ProT3, AT3G09340, LAX2, AT5G65990, AT1G71680, AAP4, LHT1, PROT1, AT2G41190, AT1G08230, AT4G38250, AT5G41800, AAP2, AT3G56200, AT5G15240, ANT1,
AAP6, AT1G80510, AT5G02170, AT2G39130, AT1G47670, AUX1, AT5G38820, AT3G54830, AT3G01760, AT5G14940, LHT7, AT3G30390, AT5G02180, AAP7, AT3G28960, AT1G61270, AAP5, LAX3

Gene list: AAAP_FAMILY
AAAP family
Collection: other
